COPS5
Type: protein
Organism: Homo sapiens
Identifier: Q92905
Protein name: COP9 signalosome complex subunit 5

Curated causal relations that act on it:
1. CHUK (Inhibitor of nuclear factor kappa-B kinase subunit alpha) down-regulates the activity of COPS5 by phosphorylation at Ser201 (KPPDEGPsEYQTIPL), Thr205 (EGPSEYQtIPLNKIE).
  Evidence (PMID 31950832; in vitro): Overexpression of IKKalpha or IKKbeta leads to enhanced phosphorylation of CSN5, the catalytic subunit for CSN deneddylase activity. Mutational analyses have revealed that phosphorylation at serine 201 and threonine 205 of CSN5 impairs CSN-mediated deneddylation activity in vitro.
2. IKBKB (Inhibitor of nuclear factor kappa-B kinase subunit beta) down-regulates the activity of COPS5 by phosphorylation at Ser201 (KPPDEGPsEYQTIPL), Thr205 (EGPSEYQtIPLNKIE).
  Evidence (PMID 31950832; in vitro): Overexpression of IKKalpha or IKKbeta leads to enhanced phosphorylation of CSN5, the catalytic subunit for CSN deneddylase activity. Mutational analyses have revealed that phosphorylation at serine 201 and threonine 205 of CSN5 impairs CSN-mediated deneddylation activity in vitro.